ndr1 (ZFIN:ZDB-GENE-990415-256)
Organism: Danio rerio
Type: Gene Ontology causal activity model

Annotated activities:
- ndr1 acts causally upstream of or within anterior/posterior axis specification, embryo [mutant phenotype: PMID 19046963]
- ndr1 acts causally upstream of or within positive regulation of fibroblast growth factor receptor signaling pathway [genetic interaction: PMID 16873584]
- ndr1 acts causally upstream of or within determination of left/right asymmetry in lateral mesoderm [mutant phenotype: PMID 12702646]
- ndr1 acts causally upstream of or within camera-type eye development [mutant phenotype: PMID 17692308]
- ndr1 acts causally upstream of or within dorsal/ventral pattern formation [direct assay: PMID 22522081]
- ndr1 acts causally upstream of or within Spemann organizer formation [mutant phenotype: PMID 10704853]
- ndr1 acts causally upstream of or within mesendoderm development [mutant phenotype: PMID 12642489]
- ndr1 acts causally upstream of or within hypothalamus development [mutant phenotype: PMID 12070082]
- ndr1 acts causally upstream of or within primitive hemopoiesis [genetic interaction: PMID 28687631]
- ndr1 acts causally upstream of or within mesoderm development [genetic interaction: PMID 28687631]
- ndr1 acts causally upstream of or within determination of dorsal identity [direct assay: PMID 21145463]
- ndr1 acts causally upstream of or within dorsal/ventral axis specification [mutant phenotype: PMID 16355228]